Aminolevulinate, delta-, synthase 2 (gene ALAS2, UniProt Q5JZF5, HMDBP08992); also called SubName: Aminolevulinate, delta-, synthase 2 (Sideroblastic/hypochromic anemia), isoform CRA_a

Organism: Homo sapiens
Type: enzyme
EC: 2.3.1.37
General function: Involved in 5-aminolevulinate synthase activity
Domains: Aminotran_1_2 (PF00155), Preseq_ALAS (PF09029)

Associated metabolites:
Pyridoxal 5'-phosphate

Gene Ontology:
Component: mitochondrial matrix; cell part; intracellular part; mitochondrial part; cytoplasmic part
Function: catalytic activity; 5-aminolevulinate synthase activity; n-succinyltransferase activity; n-acyltransferase activity; pyridoxal phosphate binding; cofactor binding; transferase activity, transferring nitrogenous groups; binding; acyltransferase activity; transferase activity, transferring acyl groups other than amino-acyl groups; transferase activity, transferring acyl groups; transferase activity
Process: heterocycle biosynthetic process; metabolic process; nitrogen compound metabolic process; tetrapyrrole biosynthetic process; cellular biosynthetic process; biosynthetic process; porphyrin metabolic process; tetrapyrrole metabolic process